SRL2 (SGD:S000004072)
GO-CAM causal activity model. Organism: Saccharomyces cerevisiae S288C.

Annotated activities:
- SRL2 has no recorded biological process [no data found: GO_REF:0000015]
- SRL2 has no recorded molecular function [no data found: GO_REF:0000015]
Other statements:
- SRL2 (located in cytoplasm) [high throughput direct assay: PMID 14562095]
- SRL2 (located in nucleus) [high throughput direct assay: PMID 14562095]